Curated chemical-gene interactions, Comparative Toxicogenomics Database
Organism: Mus musculus

Interactions in context:
- [the compound co-treated with 1-Naphthylisothiocyanate] results in increased expression of ABCB11 mRNA (PMID 36008890)
- [the compound co-treated with 1-Naphthylisothiocyanate] results in decreased expression of ABCC2 mRNA (PMID 36008890)
- [the compound co-treated with 1-Naphthylisothiocyanate] results in increased expression of ABCC3 mRNA (PMID 36008890)
- [the compound co-treated with 1-Naphthylisothiocyanate] results in increased expression of ABCC4 mRNA (PMID 36008890)
- the compound inhibits the reaction [HSPD1 protein results in increased expression of CCL2 mRNA] (PMID 31589899)
- the compound inhibits the reaction [1-Naphthylisothiocyanate results in increased expression of GPT protein] (PMID 36008890)
- [the compound co-treated with 1-Naphthylisothiocyanate] results in increased expression of HMOX1 mRNA (PMID 36008890)
- the compound inhibits the reaction [1-Naphthylisothiocyanate results in increased expression of HMOX1 protein] (PMID 36008890)
- the compound inhibits the reaction [HSPD1 protein results in increased expression of IL6 mRNA] (PMID 31589899)
- the compound inhibits the reaction [HSPD1 protein results in increased expression of NOS2 mRNA] (PMID 31589899)
- the compound inhibits the reaction [HSPD1 protein results in increased expression of RELA protein] (PMID 31589899)
- the compound inhibits the reaction [1-Naphthylisothiocyanate results in increased expression of IL1B protein] (PMID 36008890)
- the compound promotes the reaction [1-Naphthylisothiocyanate results in decreased expression of KEAP1 protein] (PMID 36008890)
- the compound promotes the reaction [1-Naphthylisothiocyanate results in increased expression of NFE2L2 protein] (PMID 36008890)
- NFE2L2 gene mutant form results in decreased susceptibility to the compound (PMID 29908794)
- [the compound co-treated with 1-Naphthylisothiocyanate] results in increased expression of NQO1 mRNA (PMID 36008890)
- the compound inhibits the reaction [1-Naphthylisothiocyanate results in decreased expression of NR1H4 mRNA] (PMID 36008890)
- the compound inhibits the reaction [1-Naphthylisothiocyanate results in decreased expression of NR1H4 protein] (PMID 36008890)
- the compound inhibits the reaction [1-Naphthylisothiocyanate results in decreased expression of SIRT1 mRNA] (PMID 36008890)
- the compound inhibits the reaction [1-Naphthylisothiocyanate results in decreased expression of SIRT1 protein] (PMID 36008890)
- the compound inhibits the reaction [1-Naphthylisothiocyanate results in decreased expression of SLC10A1 mRNA] (PMID 36008890)
- the compound inhibits the reaction [1-Naphthylisothiocyanate results in increased expression of TNF protein] (PMID 36008890)

Effects on cell and tissue processes:
- the compound inhibits the reaction [[1-Naphthylisothiocyanate affects bile acid metabolic process] which results in increased abundance of Bile Acids and Salts], in Serum (PMID 36008890)
- the compound inhibits the reaction [[1-Naphthylisothiocyanate results in increased detection of oxidative stress] which results in increased abundance of Malondialdehyde], in Liver (PMID 36008890)
- the compound inhibits the reaction [1-Naphthylisothiocyanate results in increased leukocyte migration involved in inflammatory response], in Liver (PMID 36008890)
- the compound inhibits the reaction [Monocrotaline results in increased lipid oxidation], in Liver (PMID 29908794)
- the compound inhibits the reaction [[Monocrotaline results in increased lipid oxidation] which results in increased abundance of Malondialdehyde], in Liver (PMID 29908794)
- NFE2L2 gene mutant form inhibits the reaction [the compound inhibits the reaction [Monocrotaline results in increased lipid oxidation]], in Liver (PMID 29908794)
- NFE2L2 gene mutant form inhibits the reaction [the compound inhibits the reaction [[Monocrotaline results in increased lipid oxidation] which results in increased abundance of Malondialdehyde]], in Liver (PMID 29908794)
- the compound inhibits the reaction [Monocrotaline results in increased positive regulation of reactive oxygen species biosynthetic process], in Liver (PMID 29908794)
- NFE2L2 gene mutant form inhibits the reaction [the compound inhibits the reaction [Monocrotaline results in increased positive regulation of reactive oxygen species biosynthetic process]], in Liver (PMID 29908794)
- the compound inhibits the reaction [Lipopolysaccharides promotes the reaction [Phenobarbital results in decreased righting reflex]] (PMID 37115471)

Compound: liquiritin (MeSH C512196)
